Relations of Homo sapiens SHISA9 in Comparative Toxicogenomics Database, through Pathway Commons
Pathway Commons computed the links between genes from records about chemicals. Many just mean that two genes share a chemical or a treatment in the cited papers.

SHISA9 has its expression controlled by NOG [PMID 27188386].
SHISA9 is affected by 4,4'-sulfonyldiphenol [PMID 31601247]; 5-fluorouracil [PMID 24737281]; Arsenic [PMID 25304211]; Resveratrol [PMID 23557933]; S-(1,2-dichlorovinyl)-L-cysteine [PMID 35811015]; aflatoxin M1 [PMID 30928695]; benzo[a]pyrene [PMID 27901495, 30157460]; cisplatin [PMID 27594783]; dorsomorphin [PMID 27188386]; fulvestrant [PMID 31601247]; lipopolysaccharide [PMID 35811015]; malathion [PMID 37047231]; methylmercury chloride [PMID 28001369]; phenylmercury acetate [PMID 26272509, 27188386]; valproic acid [PMID 23179753, 25192806, 25979313, 28001369, 29154799].